# Gamma-secretase complex (APH1B, PSEN2, PSENEN, NCSTN)

Organism: Homo sapiens

## Subunits
Gamma-secretase subunit APH-1B (APH1B, UniProt Q8WW43). Probable subunit of the gamma-secretase complex, an endoprotease complex that catalyzes the intramembrane cleavage of integral proteins such as Notch receptors and APP (beta-amyloid precursor protein). It probably represents a stabilizing cofactor for the presenilin homodimer that promotes the formation of a stable complex. Probably present in a minority of gamma-secretase complexes compared to APH1A.
Nicastrin (NCSTN, UniProt Q92542). Essential subunit of the gamma-secretase complex, an endoprotease complex that catalyzes the intramembrane cleavage of integral membrane proteins such as Notch receptors and APP (beta-amyloid precursor protein). It probably represents a stabilizing cofactor required for the assembly of the gamma-secretase complex.
Presenilin-2 (PSEN2, UniProt P49810), EC 3.4.23.-. Probable catalytic subunit of the gamma-secretase complex, an endoprotease complex that catalyzes the intramembrane cleavage of integral membrane proteins such as Notch receptors and APP (beta-amyloid precursor protein). Requires the other members of the gamma-secretase complex to have a protease activity. May play a role in intracellular signaling and gene expression or in linking chromatin to the nuclear membrane. May function in the cytoplasmic partitioning of proteins.
Gamma-secretase subunit PEN-2 (PSENEN, UniProt Q9NZ42). Essential subunit of the gamma-secretase complex, an endoprotease complex that catalyzes the intramembrane cleavage of integral membrane proteins such as Notch receptors and APP (beta-amyloid precursor protein). Probably represents the last step of maturation of gamma-secretase, facilitating endoproteolysis of presenilin and conferring gamma-secretase activity.